GguR regulon
Leptothrix cholodnii SP-6, RegPrecise 3

Biological process: Glucarate utilization; Galactarate utilization; Galacturonate utilization; Glucuronate utilization
Regulator family: GntR/Others
Regulator locus tag: Lcho_1116
Regulog: GguR - Comamonadaceae
Regulator type: Transcription factor
Size: 14 genes in 4 operons
Method: comparative genomics reconstruction; positions are relative to the first gene's start codon

Regulated operons:
- gguR. Site: CAGTTGTCGTACAACGT at -73 (score 5.4). Genes: gguR (Lcho_1116): Predicted D-glucarate or D-galactorate utilization regulator, GntR family.
- udh-uxuP-uxuQ-uxuM-uxuL2. Site: ACGTTGTACGACAACTG at -95 (score 5.4). Genes: udh (Lcho_1115): Uronate dehydrogenase (EC 1.1.1.203); uxuP (Lcho_1114): Predicted glucuronate /galacturonate TRAP-type transporter, periplasmic component; uxuQ (Lcho_1113): Predicted glucuronate /galacturonate TRAP-type transporter, small permease component; uxuM (Lcho_1112): Predicted glucuronate /galacturonate TRAP-type transporter, large permease component; uxuL2 (Lcho_1111): Predicted glucuronolactone/galactarolactone lactonase.
- kdgD-gudD-kgsD-tctC1-serA-garL-garR. Sites: ATGTTGTACGATGACAT at -65 (score 5.1); ACGATGACATACAACAT at -58 (score 4.4). Genes: kdgD (Lcho_1117): 5-dehydro-4-deoxyglucarate dehydratase (EC 4.2.1.41); gudD (Lcho_1118): Glucarate dehydratase (EC 4.2.1.40); kgsD (Lcho_1119): Alpha-ketoglutaric semialdehyde dehydrogenase (EC 1.2.1.26); tctC1 (Lcho_1120): Tripartite tricarboxylate transporter family receptor, putative transporter for uronates; serA (Lcho_1121): D-3-phosphoglycerate dehydrogenase (EC 1.1.1.95); garL (Lcho_1122): 2-dehydro-3-deoxyglucarate aldolase (EC 4.1.2.20); garR (Lcho_1123): 2-hydroxy-3-oxopropionate reductase (EC 1.1.1.60).
- garD. Sites: TTGTTGTACGTCATCGT at -217 (score 4.1); ACGTCATCGTATAACTT at -210 (score 4.8); ATGTTGTACGACAACAT at -66 (score 5.7). Genes: garD (Lcho_2484): D-galactarate dehydratase (EC 4.2.1.42).
